Oximes
Electrophorus, Comparative Toxicogenomics Database, MeSH D010091

Interactions in context:
- Oximes analog inhibits the reaction [N-ethylmercapto-3-4-dihydroxy-2-hydroxymethylpyrrolidine results in decreased activity of ACHE protein] (PMID 31163137)
